Automatic matches of the figure's words to Homo sapiens gene names (unchecked): STEAP3, TLR4, TNF, ABCB10, FECH, ABCB6

Caption: Molecular regulatory mechanism of iron metabolism and heme biosynthesis in inflammatory responses by regulating the TLR4/NF-κB pathway, and thereby mediating pro-inflammatory cytokines, IL-6, IL-1β, and TNF-α.
Paper: New Insights into the Pivotal Role of Iron/Heme Metabolism in TLR4/NF-κB Signaling-Mediated Inflammatory Responses in Human Monocytes. Dong Young Kang, et al. Cells. 2021 Oct;10(10):2549. PMC8534183, F5
Pathway figure: New Insights into the Pivotal Role of Iron/Heme Metabolism in TLR4/NFKB Signaling-Mediated Inflammatory Responses in Human Monocytes
